Pathway figure: MetaCore-generated pathway showing differentially expressed genes involved in carbohydrate-responsive element-binding protein (ChREBP) regulation
Paper: Molecular Pathway Analysis Indicates a Distinct Metabolic Phenotype in Women With Right-Sided Colon Cancer. Yazhi Sun, et al. Transl Oncol. 2020 Jan;13(1):42-56. PMC6883319, F5
Text mining of the figure suggests these Homo sapiens genes: MFAP1, PRKAG2, PRKAA1, PRKAA2, PRKAB1, PRKAB2, PRKAG1, PRKAG3, MLXIPL, HSD17B12, CAMP

Caption: MetaCore-generated pathway showing differentially expressed genes involved in carbohydrate-responsive element-binding protein (ChREBP) regulation. Experimental data from all three GSE data sets are linked to and visualized on the maps as thermometer-like figures. Upward thermometers have red color and indicate upregulated signals and downward (blue) ones indicate downregulated expression levels of the genes. Annotations are listed in supplemental materials.
